Tmf1 (MGI:MGI:2684999)
Organism: Mus musculus
Type: Gene Ontology causal activity model

Annotated activities:
- Tmf1 acts causally upstream of or within positive regulation of testosterone secretion [PMID 23000399]
- Tmf1 acts causally upstream of or within positive regulation of cytokine production [PMID 22553199]
- Tmf1 acts causally upstream of or within Leydig cell differentiation [PMID 23000399]
- Tmf1 acts causally upstream of or within flagellated sperm motility [PMID 20691678]
- Tmf1 acts causally upstream of or within negative regulation of gene expression [PMID 22553199]
- Tmf1 acts causally upstream of or within obsolete cellular response to organic cyclic compound [PMID 22531781]
- Tmf1 acts causally upstream of or within acrosome assembly (occurs in spermatid) [PMID 20691678]
- Tmf1 acts causally upstream of or within defense response to bacterium [PMID 22553199]
- Tmf1 acts causally upstream of or within spermatid nucleus differentiation [PMID 20691678]
- Tmf1 acts causally upstream of or within negative regulation of apoptotic process [PMID 23000399]
- Tmf1 acts causally upstream of or within luteinizing hormone secretion [PMID 23000399]
- Tmf1 acts causally upstream of or within spermatid development [PMID 20691678]
- Tmf1 acts causally upstream of or within male gonad development [PMID 20691678]
Other statements:
- Tmf1 (located in Golgi apparatus (part of Leydig cell)) [PMID 23000399]
- Tmf1 (located in Golgi apparatus (part of spermatid)) [PMID 20691678]
- Tmf1 (located in endoplasmic reticulum (part of Leydig cell)) [PMID 23000399]